MNXR137923: cytochrome-c oxidase (2 protons translocated)

Reaction: 4 PMF [side 1] + 4 cytochrome-C-ox [side 2] + 2 H2O [side 2] = 4 PMF [side 2] + 4 cytochrome-C-red [side 2] + O2 [side 2]
Not balanced or not checked. Transport between compartments.

The same reaction in each source database:
- ModelSEED rxn14415 (cytochrome-c oxidase (2 protons translocated)): 0.5 O2 [inside] + 4 H+ [inside] + 2 Cytochrome-C-red [inside] = H2O [inside] + 2 H+ [outside] + 2 Cytochrome-C-ox [inside]
